Relations of Homo sapiens SPTLC1 in PathBank, through Pathway Commons
These relations were computed from reaction records, so a cited paper may support only one of the underlying steps.

SPTLC1 catalyses a step that follows the step catalysed by PSPH [PMID 9188776, 9363775, 9573387, 10722674, 12213811, 17023427 and 10 more]; SDS; SHMT1 [PMID 8505317, 8611185, 9038835, 9363775].